Representation of different lysosomal-based degraders and their pathway
Molecular engineering of lysosome-based degraders unveils a rapidly expanding therapeutic strategy. Adele Rivault, et al. Autophagy. 2026 Feb 8;22(5). PMC13097788, F1

Representation of different lysosomal-based degraders and their pathway. On the one hand, LYTAC, GlueTAC-like, AptLYTAC, BIAC and antibody-based degrader promote POI degradation through endocytosis involving endosome formation. On the other hand, AUTAC, ATTEC, AUTOTAC and ATG101 recruiting degrader promote target degradation through MA involved in autophagosome formation; Mi-based degrader promotes lysosomal relocalization via microautophagy and CMA-based degrader promotes POI degradation through CMA

Possible Homo sapiens genes, matched automatically to the figure's text: LSS, HSPA8, RNF43, TFRC, IL2, ACKR3, ATG101, SQSTM1
